Pathway: 7-cyano-7-deazaguanine biosynthesis
Organism: Burkholderia mallei (strain NCTC 10229)

Class: Purine metabolism

Member: 7-cyano-7-deazaguanine synthase, gene queC (BMA10229_A2284), UniProt A2S8H7, EC 6.3.4.20
  7-carboxy-7-carbaguanine + NH4(+) + 2 ATP => 7-cyano-7-carbaguanine + 2 AMP + 2 diphosphate + 2 H(+) [RHEA:27982]
  7-carboxy-7-carbaguanine + ATP + H(+) => 7-carboxyadenylyl-7-carbaguanine + diphosphate [RHEA:85175]
  7-carboxyadenylyl-7-carbaguanine + NH4(+) => 7-amido-7-carbaguanine + AMP + 2 H(+) [RHEA:85179]
  7-amido-7-carbaguanine + ATP => 7-iminomethyladenylyl-7-carbaguanine + diphosphate [RHEA:85183]
  7-iminomethyladenylyl-7-carbaguanine => 7-cyano-7-carbaguanine + AMP + H(+) [RHEA:85187]
  Cofactors: Zn(2+)
  Evidence for the pathway: by sequence model
